MNXR158638: 3-Hydroxyacyl Coenzyme A Dehydrogenase

Reaction: NADH + H(+) + 3-Oxotridecanoyl Coenzyme A = 3-Hydroxytridecanoyl Coenzyme A + NAD(+)
Mass and charge balanced.

The same reaction in each source database:
- BiGG HMR_3188 (3-Hydroxyacyl Coenzyme A Dehydrogenase): H+ + Nicotinamide adenine dinucleotide - reduced + 3-Oxotridecanoyl Coenzyme A = Nicotinamide adenine dinucleotide + 3-Hydroxytridecanoyl Coenzyme A
